Enzyme class EC 6.3.2.-: Ligases > Forming carbon-nitrogen bonds > Acid--amino-acid ligases (peptide synthases)

Members:

- EC 6.3.2.1: pantoate--beta-alanine ligase (AMP-forming). (R)-pantoate + beta-alanine + ATP = (R)-pantothenate + AMP + diphosphate + H(+)
- EC 6.3.2.2: glutamate--cysteine ligase. L-cysteine + L-glutamate + ATP = gamma-L-glutamyl-L-cysteine + ADP + phosphate + H(+)
- EC 6.3.2.3: glutathione synthase. gamma-L-glutamyl-L-cysteine + glycine + ATP = glutathione + ADP + phosphate + H(+)
- EC 6.3.2.4: D-alanine--D-alanine ligase. 2 D-alanine + ATP = D-alanyl-D-alanine + ADP + phosphate + H(+)
- EC 6.3.2.5: phosphopantothenate--cysteine ligase (CTP). (R)-4'-phosphopantothenate + L-cysteine + CTP = N-[(R)-4-phosphopantothenoyl]-L-cysteine + CMP + diphosphate + H(+)
- EC 6.3.2.6: phosphoribosylaminoimidazolesuccinocarboxamide synthase. 5-amino-1-(5-phospho-D-ribosyl)imidazole-4-carboxylate + L-aspartate + ATP = (2S)-2-[5-amino-1-(5-phospho-beta-D-ribosyl)imidazole-4-carboxamido]succinate + ADP + phosphate + 2 H(+)
- EC 6.3.2.7: UDP-N-acetylmuramoyl-L-alanyl-D-glutamate--L-lysine ligase. UDP-N-acetyl-alpha-D-muramoyl-L-alanyl-D-glutamate + L-lysine + ATP = UDP-N-acetyl-alpha-D-muramoyl-L-alanyl-gamma-D-glutamyl-L-lysine + ADP + phosphate + H(+)
- EC 6.3.2.8: UDP-N-acetylmuramate--L-alanine ligase. UDP-N-acetyl-alpha-D-muramate + L-alanine + ATP = UDP-N-acetyl-alpha-D-muramoyl-L-alanine + ADP + phosphate + H(+)
- EC 6.3.2.9: UDP-N-acetylmuramoyl-L-alanine--D-glutamate ligase. UDP-N-acetyl-alpha-D-muramoyl-L-alanine + D-glutamate + ATP = UDP-N-acetyl-alpha-D-muramoyl-L-alanyl-D-glutamate + ADP + phosphate + H(+)
- EC 6.3.2.10: UDP-N-acetylmuramoyl-tripeptide--D-alanyl-D-alanine ligase. UDP-N-acetyl-alpha-D-muramoyl-L-alanyl-gamma-D-glutamyl-L-lysine + D-alanyl-D-alanine + ATP = UDP-N-acetyl-alpha-D-muramoyl-L-alanyl-gamma-D-glutamyl-L-lysyl-D-alanyl-D-alanine + ADP + phosphate + H(+)
- EC 6.3.2.11: carnosine synthase. beta-alanine + L-histidine + ATP = carnosine + ADP + phosphate + H(+)
- EC 6.3.2.12: dihydrofolate synthase. 7,8-dihydropteroate + L-glutamate + ATP = 7,8-dihydrofolate + ADP + phosphate + H(+)
- EC 6.3.2.13: UDP-N-acetylmuramoyl-L-alanyl-D-glutamate--2,6-diaminopimelate ligase. UDP-N-acetyl-alpha-D-muramoyl-L-alanyl-D-glutamate + meso-2,6-diaminopimelate + ATP = UDP-N-acetyl-alpha-D-muramoyl-L-alanyl-gamma-D-glutamyl-meso-2,6-diaminopimelate + ADP + phosphate + H(+)
- EC 6.3.2.14: enterobactin synthase. 3 2,3-dihydroxybenzoate + 3 L-serine + 6 ATP = enterobactin + 6 AMP + 6 diphosphate + 4 H(+)
- EC 6.3.2.15: Transferred entry: 6.3.2.10 (UDP-N-acetylmuramoyl-tripeptide--D-alanyl-D-alanine ligase)
- EC 6.3.2.16: D-alanine--alanyl-poly(glycerolphosphate) ligase. ATP + D-alanine + alanyl-poly(glycerolphosphate) = ADP + phosphate + D-alanyl-alanyl-poly(glycerolphosphate)
- EC 6.3.2.17: tetrahydrofolate synthase. (6S)-5,6,7,8-tetrahydrofolyl-(gamma-L-Glu)(n) + L-glutamate + ATP = (6S)-5,6,7,8-tetrahydrofolyl-(gamma-L-Glu)(n+1) + ADP + phosphate + H(+)
- EC 6.3.2.18: gamma-glutamylhistamine synthase. histamine + L-glutamate + ATP = N(alpha)-gamma-L-glutamylhistamine + ADP + phosphate + H(+)
- EC 6.3.2.19: Transferred entry: 2.3.2.23 (E2 ubiquitin-conjugating enzyme), 2.3.2.27 (RING-type E3 ubiquitin transferase) and 6.2.1.45 (E1 ubiquitin-activating enzyme)
- EC 6.3.2.20: indoleacetate--lysine synthetase. (indol-3-yl)acetate + L-lysine + ATP = N(6)-[(indole-3-yl)acetyl]-L-lysine + ADP + phosphate + H(+)
- EC 6.3.2.21: Transferred entry: 2.3.2.27 (RING-type E3 ubiquitin transferase) and 6.2.1.45 (E1 ubiquitin-activating enzyme)
- EC 6.3.2.22: Transferred entry: 6.3.1.14 (diphthine--ammonia ligase)
- EC 6.3.2.23: homoglutathione synthase. gamma-L-glutamyl-L-cysteine + beta-alanine + ATP = gamma-L-glutamyl-L-cysteinyl-beta-alanine + ADP + phosphate + H(+)
- EC 6.3.2.24: tyrosine--arginine ligase. L-tyrosine + L-arginine + ATP = L-tyrosyl-L-arginine + AMP + diphosphate + H(+)
- EC 6.3.2.25: tubulin--tyrosine ligase. C-terminal L-alpha-aminoacyl-L-glutamyl-L-glutamyl-[tubulin] + L-tyrosine + ATP = C-terminal L-alpha-aminoacyl-L-glutamyl-L-glutamyl-L-tyrosyl-[tubulin] + ADP + phosphate + H(+)
- EC 6.3.2.26: N-(5-amino-5-carboxypentanoyl)-L-cysteinyl-D-valine synthase. L-2-aminoadipate + L-valine + L-cysteine + 3 ATP + H2O = N-[(5S)-5-amino-5-carboxypentanoyl]-L-cysteinyl-D-valine + 3 AMP + 3 diphosphate + 3 H(+)
- EC 6.3.2.27: Transferred entry: 6.3.2.38 (N(2)-citryl-N(6)-acetyl-N(6)-hydroxylysine synthase) and 6.3.2.39 (aerobactin synthase)
- EC 6.3.2.28: Transferred entry: 6.3.2.49 (L-alanine--L-anticapsin ligase)
- EC 6.3.2.29: cyanophycin synthase (L-aspartate-adding). [L-4-(L-arginin-2-N-yl)aspartate](n) + L-aspartate + ATP = [L-4-(L-arginin-2-N-yl)aspartate](n)-L-aspartate + ADP + phosphate + H(+)
- EC 6.3.2.30: cyanophycin synthase (L-arginine-adding). [L-4-(L-arginin-2-N-yl)aspartate](n)-L-aspartate + L-arginine + ATP = [L-4-(L-arginin-2-N-yl)aspartate](n+1) + ADP + phosphate + H(+)
- EC 6.3.2.31: coenzyme F420-0:L-glutamate ligase. oxidized coenzyme F420-0 + GTP + L-glutamate = oxidized coenzyme F420-1 + GDP + phosphate + H(+)
- EC 6.3.2.32: coenzyme gamma-F420-2:alpha-L-glutamate ligase. oxidized coenzyme F420-2 + L-glutamate + ATP = oxidized coenzyme alpha-F420-3 + ADP + phosphate + H(+)
- EC 6.3.2.33: tetrahydrosarcinapterin synthase. 5,6,7,8-tetrahydromethanopterin + L-glutamate + ATP = 5,6,7,8-tetrahydrosarcinapterin + ADP + phosphate + H(+)
- EC 6.3.2.34: coenzyme F420-1:gamma-L-glutamate ligase. oxidized coenzyme F420-1 + GTP + L-glutamate = oxidized coenzyme F420-2 + GDP + phosphate + H(+)
- EC 6.3.2.35: D-alanine--D-serine ligase. D-serine + D-alanine + ATP = D-alanyl-D-serine + ADP + phosphate + H(+)
- EC 6.3.2.36: 4-phosphopantoate--beta-alanine ligase. (R)-4-phosphopantoate + beta-alanine + ATP = (R)-4'-phosphopantothenate + AMP + diphosphate + H(+)
- EC 6.3.2.37: UDP-N-acetylmuramoyl-L-alanyl-D-glutamate--D-lysine ligase. UDP-N-acetyl-alpha-D-muramoyl-L-alanyl-D-glutamate + D-lysine + ATP = N(6)-(UDP-N-acetyl-alpha-D-muramoyl-L-alanyl-gamma-D-glutamyl)-D-lysine + ADP + phosphate + H(+)
- EC 6.3.2.38: N(2)-citryl-N(6)-acetyl-N(6)-hydroxylysine synthase. N(6)-acetyl-N(6)-hydroxy-L-lysine + citrate + ATP = N(2)-citryl-N(6)-acetyl-N(6)-hydroxy-L-lysine + AMP + diphosphate + H(+)
- EC 6.3.2.39: aerobactin synthase. N(2)-citryl-N(6)-acetyl-N(6)-hydroxy-L-lysine + N(6)-acetyl-N(6)-hydroxy-L-lysine + ATP = aerobactin + AMP + diphosphate + H(+)
- EC 6.3.2.40: cyclopeptine synthase. anthranilate + L-phenylalanine + S-adenosyl-L-methionine + 2 ATP = cyclopeptine + 2 AMP + S-adenosyl-L-homocysteine + 2 diphosphate + 2 H(+)
- EC 6.3.2.41: N-acetylaspartylglutamate synthase. N-acetyl-L-aspartate + L-glutamate + ATP = N-acetyl-L-aspartyl-L-glutamate + ADP + phosphate + H(+)
- EC 6.3.2.42: N-acetylaspartylglutamylglutamate synthase. N-acetyl-L-aspartate + 2 L-glutamate + 2 ATP = N-acetyl-L-aspartyl-L-glutamyl-L-glutamate + 2 ADP + 2 phosphate + 2 H(+)
- EC 6.3.2.43: [amino-group carrier protein]--L-2-aminoadipate ligase. [amino-group carrier protein]-C-terminal-L-glutamate + L-2-aminoadipate + ATP = [amino-group carrier protein]-C-terminal-N-(1,4-dicarboxybutan-1-yl)-L-glutamine + ADP + phosphate + H(+)
- EC 6.3.2.44: pantoate--beta-alanine ligase (ADP-forming). (R)-pantoate + beta-alanine + ATP = (R)-pantothenate + ADP + phosphate + H(+)
- EC 6.3.2.45: UDP-N-acetylmuramate L-alanyl-gamma-D-glutamyl-meso-2,6-diaminoheptanedioate ligase. UDP-N-acetyl-alpha-D-muramate + L-alanyl-gamma-D-glutamyl-meso-2,6-diaminopimelate + ATP = UDP-N-acetyl-alpha-D-muramoyl-L-alanyl-gamma-D-glutamyl-meso-2,6-diaminopimelate + ADP + phosphate + H(+)
- EC 6.3.2.46: fumarate--(S)-2,3-diaminopropanoate ligase. (S)-2,3-diaminopropanoate + fumarate + ATP = N(3)-fumaroyl-(S)-2,3-diaminopropanoate + AMP + diphosphate
- EC 6.3.2.47: dapdiamide synthase. (1) 3-[[[(2R,3R)-3-carboxyoxiran-2-yl]carbonyl]amino]-L-alanine + L-valine + ATP = dapdiamide E + ADP + phosphate + H(+). (2) N(3)-fumaramoyl-(S)-2,3-diaminopropanoate + L-valine + ATP = dapdiamide A + ADP + phosphate + H(+). (3) N(3)-fumaramoyl-(S)-2,3-diaminopropanoate + L-isoleucine + ATP = dapdiamide B + ADP + phosphate + H(+). (4) N(3)-fumaramoyl-(S)-2,3-diaminopropanoate + L-leucine + ATP = dapdiamide C + ADP + phosphate + H(+)
- EC 6.3.2.48: L-arginine-specific L-amino acid ligase. an L-alpha-amino acid + L-arginine + ATP = L-arginyl-L-alpha-amino acid + ADP + phosphate + H(+)
- EC 6.3.2.49: L-alanine--L-anticapsin ligase. L-anticapsin + L-alanine + ATP = bacilysin + ADP + phosphate + H(+)
- EC 6.3.2.50: tenuazonic acid synthetase. acetoacetyl-CoA + L-isoleucine + ATP = tenuazonic acid + AMP + diphosphate + CoA + 2 H(+)
- EC 6.3.2.51: phosphopantothenate--cysteine ligase (ATP). (R)-4'-phosphopantothenate + L-cysteine + ATP = N-[(R)-4-phosphopantothenoyl]-L-cysteine + AMP + diphosphate + H(+)
- EC 6.3.2.52: jasmonoyl--L-amino acid ligase. a jasmonate + an L-alpha-amino acid + ATP = a jasmonyl-L-amino acid + AMP + diphosphate + H(+)
- EC 6.3.2.53: UDP-N-acetylmuramoyl-L-alanine--L-glutamate ligase. UDP-N-acetyl-alpha-D-muramoyl-L-alanine + L-glutamate + ATP = UDP-N-acetyl-alpha-D-muramoyl-L-alanyl-L-glutamate + ADP + phosphate + H(+)
- EC 6.3.2.54: L-2,3-diaminopropanoate--citrate ligase. (S)-2,3-diaminopropanoate + citrate + ATP = 2-[(L-alanin-3-ylcarbamoyl)methyl]-2-hydroxybutanedioate + AMP + diphosphate
- EC 6.3.2.55: 2-[(L-alanin-3-ylcarbamoyl)methyl]-3-(2-aminoethylcarbamoyl)-2-hydroxypropanoate synthase. 2-[(2-aminoethylcarbamoyl)methyl]-2-hydroxybutanedioate + (S)-2,3-diaminopropanoate + ATP = 2-[(L-alanin-3-ylcarbamoyl)methyl]-3-(2-aminoethylcarbamoyl)-2-hydroxypropanoate + AMP + diphosphate
- EC 6.3.2.56: staphyloferrin B synthase. 2-[(L-alanin-3-ylcarbamoyl)methyl]-3-(2-aminoethylcarbamoyl)-2-hydroxypropanoate + 2-oxoglutarate + ATP = staphyloferrin B + AMP + diphosphate + H(+)
- EC 6.3.2.57: staphyloferrin A synthase. N(5)-[(S)-citryl]-D-ornithine + citrate + ATP = staphyloferrin A + AMP + diphosphate + H(+)
- EC 6.3.2.58: D-ornithine--citrate ligase. D-ornithine + citrate + ATP = N(5)-[(S)-citryl]-D-ornithine + AMP + diphosphate + H(+)
- EC 6.3.2.59: 3-methyl-D-ornithine--L-lysine ligase. (3R)-3-methyl-D-ornithine + L-lysine + ATP = (3R)-3-methyl-D-ornithyl-N(6)-L-lysine + ADP + phosphate + H(+)
- EC 6.3.2.60: glutamate--[amino group carrier protein] ligase. [amino-group carrier protein]-C-terminal-L-glutamate + L-glutamate + ATP = [amino-group carrier protein]-C-terminal-gamma-(L-glutamyl)-L-glutamate + ADP + phosphate + H(+)
- EC 6.3.2.61: tubulin-glutamate ligase. n ATP + [tubulin]-L-glutamate + n L-glutamate = [tubulin]-(gamma-(poly-alpha-L-glutamyl)-L-glutamyl)-L-glutamate + n ADP + n phosphate
- EC 6.3.2.62: beta-tubulin-glutamate ligase. n ATP + [beta-tubulin]-L-glutamate + n L-glutamate = [beta-tubulin]-(gamma-(poly-alpha-L-glutamyl)-L-glutamyl)-L-glutamate + n ADP + n phosphate
- EC 6.3.2.63: putrebactin synthase. 2 N-(3-carboxypropanoyl)-N-hydroxyputrescine + 2 ATP = putrebactin + 2 AMP + 2 diphosphate + 2 H(+)
- EC 6.3.2.64: bisucaberin synthase. 2 N-(3-carboxypropanoyl)-N-hydroxycadaverine + 2 ATP = bisucaberin + 2 AMP + 2 diphosphate + 2 H(+)
- EC 6.3.2.65: UDP-2-acetamido-4-amino-2,4,6-trideoxy-alpha-D-galactose--2-oxoglutarate ligase. UDP-2-acetamido-4-amino-2,4,6-trideoxy-alpha-D-galactose + 2-oxoglutarate + ATP = UDP-yelosamine + ADP + phosphate + H(+)
- EC 6.3.2.n1: Transferred entry: 6.3.2.37 (UDP-N-acetylmuramoyl-L-alanyl-D-glutamate--D-lysine ligase)
- EC 6.3.2.n2: Transferred entry: 6.3.1.19 (prokaryotic ubiquitin-like protein ligase)
- EC 6.3.2.n3: ISG15--protein ligase. ATP + [ISG15] + [protein]-lysine = AMP + diphosphate + [protein]-N-ISGyllysine
- EC 6.3.2.n4: Transferred entry: 6.3.2.43 ([amino-group carrier protein]--L-2-aminoadipate ligase)
- EC 6.3.2.n5: Transferred entry: 6.3.2.44 (pantoate--beta-alanine ligase (ADP-forming))
- EC 6.3.2.n6: Transferred entry: 6.3.2.41 (N-acetylaspartylglutamate synthase)
